# ITGAV-ITGB3-EGFR complex

Organism: Homo sapiens

## Subunits
Epidermal growth factor receptor (EGFR, UniProt P00533), EC 2.7.10.1. Isoform 2 may act as an antagonist of EGF action
Integrin alpha-V (ITGAV, UniProt P06756). The alpha-V (ITGAV) integrins are receptors for vitronectin, cytotactin, fibronectin, fibrinogen, laminin, matrix metalloproteinase-2, osteopontin, osteomodulin, prothrombin, thrombospondin and vWF. They recognize the sequence R-G-D in a wide array of ligands. In case of HIV-1 infection, the interaction with extracellular viral Tat protein seems to enhance angiogenesis in Kaposi's sarcoma lesions.
Integrin beta-3 (ITGB3, UniProt P05106)